MNXR203254: strychnine 10-hydroxylase

Reaction: reduced [NADPH--hemoprotein reductase] (MNXM1090405) + strychnine (MNXM12963) + O2 (MNXM735438) = oxidized [NADPH--hemoprotein reductase] (MNXM1090406) + 10-hydroxystrychnine (MNXM1411825) + H2O (WATER)
Not balanced or not checked.
Compounds:
- reduced [NADPH--hemoprotein reductase] (MNXM1090405; rheaG:11964)
- strychnine (MNXM12963; chebi:90700), C21H23N2O2, charge 1, SMILES O=C1C[C@@H]2OCC=C3C[NH+]4CC[C@]56C7=CC=CC=C7N1[C@H]5[C@H]2[C@H]3C[C@H]46
- O2 (MNXM735438; chebi:15379), O2, charge 0, SMILES O=O
- oxidized [NADPH--hemoprotein reductase] (MNXM1090406; rheaG:11965)
- 10-hydroxystrychnine (MNXM1411825; chebi:231754), C21H23N2O3, charge 1, SMILES O=C1C[C@@H]2OCC=C3C[NH+]4CC[C@]56C7=CC(O)=CC=C7N1[C@H]5[C@H]2[C@H]3C[C@H]46
- H2O (WATER; mnx:WATER), H2O, charge 0, SMILES [H]O[H]
EC numbers: 1.14.14.189 (strychnine 10-hydroxylase)

The same reaction in each source database:
- Rhea 80931: strychnine + reduced [NADPH--hemoprotein reductase] + O2 = 10-hydroxystrychnine + oxidized [NADPH--hemoprotein reductase] + H2O + H(+)
